salicylate biosynthesis I (PWY-6406)

Organism: Pseudomonas aeruginosa PAO1
Source: PAMDB

Proteins
salicylate biosynthesis protein PchB isochorismate-pyruvate lyase; chorismate mutase (pchB, PA4230); salicylate biosynthesis isochorismate synthase (pchA, PA4231)

Metabolites
pyruvate; salicylate; isochorismate; chorismate